Text mining of the figure suggests these Homo sapiens genes: G3BP1, LCK, ZAP70, CGAS, LAT, GRB2, SOS1
Text mining of the figure suggests these Mus musculus genes: G3bp1, Lck, Zap70, Cgas, Lat, Grb2, Sos1

Caption: Phase separation and immune response. a LLPS is involved in innate immune responses. Cyclic GMP–AMP synthase (cGAS)- cytosolic DNA (such as viral DNA) condensates are formed by the multivalent interactions between cGAS and DNA via LLPS. The cGAS-DNA condensates may function as a reaction crucible, which can concentrate the reactants (ATPs and GTPs) and enzymes (activated cGAS) to efficiently produce cyclic GMP–AMP (cGAMP), which initiates anti-viral immune responses via the TBK1/IKK signaling pathway. Similarly, RLRs, such as RIG-I and MDA5, can also sense the viral nucleic acids (DNA or RNA), thereby initiating anti-viral immune responses via the TBK1/IKK signaling pathway. However, whether RLRs can phase-separate with nucleic acids to promote anti-viral immune responses is still not clear. Ras-GTPase-activating protein SH3 domain-binding protein 1 (G3BP1) is a positive regulator of innate immune responses (including RIG-I-mediated cellular anti-viral pathway and cGAS-STING pathway) and a stress granule core protein. SARS-CoV-2 N protein forms condensates that incorporate RNA and G3BP1, which suppress the interaction between G3BP1 and cGAS or RIG-I, thereby inhibiting the anti-viral immune responses of the host cells. b LLPS mediates T-cell receptor (TCR) signal transduction. After being phosphorylated by Lck, a kinase of the Src family, the cytoplasmic domains of TCR will recruit and activate the tyrosine kinase ZAP70. Thereafter, the multiple tyrosine residues of LAT, a transmembrane protein, are phosphorylated by activated ZAP70. These phosphorylated tyrosine residues recruit the SH2 and SH3 domain-containing protein GRB2, Gads, and Sos1, thereby activating T cells through several downstream signaling pathways, such as the MAPK pathway. These molecules can form condensates to exclude CD45, which can dephosphorylate the phosphorylated cytoplasmic domains of the TCRs to inhibit T-cell activation
Paper: Liquid–liquid phase separation in human health and diseases. Bin Wang, et al. Signal Transduct Target Ther. 2021;6:290. PMC8326283, F6
Pathway figure: Liquid–liquid phase separation in human health and diseases
